Reaction: 2-Maleylacetate <=> 3-Hydroxy-cis,cis-muconate
KEGG reaction R03892

## Equation
2-Maleylacetate <=> 3-Hydroxy-cis,cis-muconate

## Compounds
2-Maleylacetate (C02222, C6H6O5)
3-Hydroxy-cis,cis-muconate (C03676, C6H6O5)

## Substrate-product pairs
2-Maleylacetate / 3-Hydroxy-cis,cis-muconate (RC01017)

## Pathways
Benzoate degradation (map00362)
Metabolic pathways (map01100)
Microbial metabolism in diverse environments (map01120)

## Cross-references
RHEA: 42435
